Curated chemical-gene interactions, Comparative Toxicogenomics Database
Organism: organism not stated

Effects on cell and tissue processes:
- the compound results in decreased positive regulation of autophagy (PMID 28867211)

Compound: spautin-1 (MeSH C000591235)
